Zymomonas mobilis ZM4 (BioModels BIOMD0000001088): Peptidoglycan biosynthesis
Organism: Zymomonas mobilis
11 reactions and 10 genes.
The model assigns no subsystems; reactions are grouped by the KEGG pathway of their KEGG reaction, so a group may be only a fragment of its pathway.

1. UDP-N-acetylglucosamine 1-carboxyvinyltransferase (R00660), EC 2.5.1.7
   UDP-N-acetyl-alpha-D-glucosamine; UDP-N-acetyl-D-glucosamine; UDP-N-acetylglucosamine + Phosphoenolpyruvate; Phosphoenolpyruvic acid; PEP → Orthophosphate; Phosphate; Phosphoric acid; Orthophosphoric acid + UDP-N-acetyl-3-(1-carboxyvinyl)-D-glucosamine; UDP-N-acetyl-3-O-(1-carboxyvinyl)-D-glucosamine; UDP-N-acetylglucosamine-3-O-pyruvateether; UDP-N-acetylglucosamine enolpyruvate; UDP-N-acetyl-3-O-(1-carboxyvinyl)-alpha-D-glucosamine  (cytoplasm)
   Genes: Q5NLR2

2. UDP-N-acetylmuramate dehydrogenase (R03192), EC 1.3.1.98
   NADPH; TPNH; Reduced nicotinamide adenine dinucleotide phosphate + H+;Hydron + UDP-N-acetyl-3-(1-carboxyvinyl)-D-glucosamine; UDP-N-acetyl-3-O-(1-carboxyvinyl)-D-glucosamine; UDP-N-acetylglucosamine-3-O-pyruvateether; UDP-N-acetylglucosamine enolpyruvate; UDP-N-acetyl-3-O-(1-carboxyvinyl)-alpha-D-glucosamine → NADP+; NADP; Nicotinamide adenine dinucleotide phosphate; beta-Nicotinamide adenine dinucleotide phosphate; TPN; Triphosphopyridine nucleotide; beta-NADP+ + UDP-N-acetylmuramate; UDP-N-acetyl-alpha-D-muramate; UDP-N-acetylmuramic acid; UDP-MurNAc  (cytoplasm)
   Genes: Q9RNM8

3. UDP-N-acetylmuramate--alanine ligase (R03193), EC 6.3.2.8
   ATP; Adenosine 5'-triphosphate + L-Alanine; L-2-Aminopropionic acid; L-alpha-Alanine + UDP-N-acetylmuramate; UDP-N-acetyl-alpha-D-muramate; UDP-N-acetylmuramic acid; UDP-MurNAc → ADP; Adenosine 5'-diphosphate + Orthophosphate; Phosphate; Phosphoric acid; Orthophosphoric acid + H+;Hydron + UDP-N-acetylmuramoyl-L-alanine; UDP-N-acetyl-alpha-D-muramoyl-L-alanine  (cytoplasm)
   Genes: Q9RNM7

4. UDP-N-acetylmuramate dehydrogenase (R03191), EC 1.3.1.98
   NADH; DPNH; Reduced nicotinamide adenine dinucleotide + H+;Hydron + UDP-N-acetyl-3-(1-carboxyvinyl)-D-glucosamine; UDP-N-acetyl-3-O-(1-carboxyvinyl)-D-glucosamine; UDP-N-acetylglucosamine-3-O-pyruvateether; UDP-N-acetylglucosamine enolpyruvate; UDP-N-acetyl-3-O-(1-carboxyvinyl)-alpha-D-glucosamine → NAD+; NAD; Nicotinamide adenine dinucleotide; DPN; Diphosphopyridine nucleotide; Nadide; beta-NAD+ + UDP-N-acetylmuramate; UDP-N-acetyl-alpha-D-muramate; UDP-N-acetylmuramic acid; UDP-MurNAc  (cytoplasm)
   Genes: Q9RNM8

5. UDP-N-acetylmuramoylalanine-- D-glutamate ligase (R02783), EC 6.3.2.9
   ATP; Adenosine 5'-triphosphate + D-Glutamate; D-Glutamic acid; D-Glutaminic acid; D-2-Aminoglutaric acid + UDP-N-acetylmuramoyl-L-alanine; UDP-N-acetyl-alpha-D-muramoyl-L-alanine → ADP; Adenosine 5'-diphosphate + Orthophosphate; Phosphate; Phosphoric acid; Orthophosphoric acid + H+;Hydron + UDP-N-acetylmuramoyl-L-alanyl-D-glutamate; UDP-N-acetyl-alpha-D-muramoyl-L-alanyl-D-glutamate  (cytoplasm)
   Genes: Q5NPA7

6. glutamate-2,6-diaminopimelate ligase (R02788), EC 6.3.2.13
   ATP; Adenosine 5'-triphosphate + meso-2,6-Diaminoheptanedioate; meso-2,6-Diaminopimelate; meso-2,6-Diaminopimelic acid; meso-Diaminoheptanedioate + UDP-N-acetylmuramoyl-L-alanyl-D-glutamate; UDP-N-acetyl-alpha-D-muramoyl-L-alanyl-D-glutamate → ADP; Adenosine 5'-diphosphate + Orthophosphate; Phosphate; Phosphoric acid; Orthophosphoric acid + H+;Hydron + UDP-N-acetylmuramoyl-L-alanyl-gamma-D-glutamyl-meso-2,6-diaminopimelate; UDP-N-acetylmuramoyl-L-alanyl-gamma-D-glutamyl-meso-2,6-diaminoheptanedioate; UDP-N-acetyl-alpha-D-muramoyl-L-alanyl-gamma-D-glutamyl-meso-2,6-diaminoheptanedioate; UDP-N-acetylmuramoyl-L-alanyl-D-gamma-glutamyl-meso-2,6-diaminopimelate; UDP-N-acetylmuramoyl-L-alanyl-D-gamma-glutamyl-meso-2,6-diamino-heptanedioate  (cytoplasm)
   Genes: Q9RNM2

7. UDP-N-acetylmuramoylalanyl-D-glutamyl-2,6-diaminopimelate-D-alanyl-D-alanine ligase (R04617), EC 6.3.2.10
   ATP; Adenosine 5'-triphosphate + D-Alanyl-D-alanine; D-Ala-D-Ala + UDP-N-acetylmuramoyl-L-alanyl-gamma-D-glutamyl-meso-2,6-diaminopimelate; UDP-N-acetylmuramoyl-L-alanyl-gamma-D-glutamyl-meso-2,6-diaminoheptanedioate; UDP-N-acetyl-alpha-D-muramoyl-L-alanyl-gamma-D-glutamyl-meso-2,6-diaminoheptanedioate; UDP-N-acetylmuramoyl-L-alanyl-D-gamma-glutamyl-meso-2,6-diaminopimelate; UDP-N-acetylmuramoyl-L-alanyl-D-gamma-glutamyl-meso-2,6-diamino-heptanedioate → ADP; Adenosine 5'-diphosphate + Orthophosphate; Phosphate; Phosphoric acid; Orthophosphoric acid + H+;Hydron + UDP-N-acetylmuramoyl-L-alanyl-D-glutamyl-6-carboxy-L-lysyl-D-alanyl-D-alanine; UDP-N-acetylmuramoyl-L-alanyl-D-glutamyl-meso-2,6-diaminopimeloyl-D-alanyl-D-alanine; UDP-N-acetylmuramoyl-L-alanyl-D-gamma-glutamyl-6-carboxy-L-lysyl-D-alanyl-D-alanine  (cytoplasm)
   Genes: H2VFN8

8. phospho-N-acetylmuramoyl-pentapeptide-transferase (R05630), EC 2.7.8.13
   UDP-N-acetylmuramoyl-L-alanyl-D-glutamyl-6-carboxy-L-lysyl-D-alanyl-D-alanine; UDP-N-acetylmuramoyl-L-alanyl-D-glutamyl-meso-2,6-diaminopimeloyl-D-alanyl-D-alanine; UDP-N-acetylmuramoyl-L-alanyl-D-gamma-glutamyl-6-carboxy-L-lysyl-D-alanyl-D-alanine + di-trans,poly-cis-Undecaprenyl phosphate; Undecaprenyl phosphate; ditrans,octacis-Undecaprenyl phosphate → UMP; Uridylic acid; Uridine monophosphate; Uridine 5'-monophosphate; 5'Uridylic acid + Undecaprenyl-diphospho-N-acetylmuramoyl-L-alanyl-D-glutamyl-meso-2,6-diaminopimeloyl-D-alanyl-D-alanine  (cytoplasm)
   Genes: P56834

9. UDP-N-acetylglucosamine-- N acetylmuramyl-(pentapeptide) pyrophosphoryl-undecaprenol N-acetylglucosamine transferase (R05032), EC 2.4.1.227
   UDP-N-acetyl-alpha-D-glucosamine; UDP-N-acetyl-D-glucosamine; UDP-N-acetylglucosamine + Undecaprenyl-diphospho-N-acetylmuramoyl-L-alanyl-D-glutamyl-meso-2,6-diaminopimeloyl-D-alanyl-D-alanine → UDP; Uridine 5'-diphosphate + H+;Hydron + Undecaprenyl-diphospho-N-acetylmuramoyl-(N-acetylglucosamine)-L-alanyl-D-glutamyl-meso-2,6-diaminopimeloyl-D-alanyl-D-alanine  (cytoplasm)
   Genes: Q9RNM6

10. D-alanine-D-alanine ligase (R01150), EC 6.3.2.4
   ATP; Adenosine 5'-triphosphate + 2 D-Alanine; D-2-Aminopropionic acid; D-Ala → ADP; Adenosine 5'-diphosphate + Orthophosphate; Phosphate; Phosphoric acid; Orthophosphoric acid + H+;Hydron + D-Alanyl-D-alanine; D-Ala-D-Ala  (cytoplasm)
   Genes: Q9RNM9

11. undecaprenyl-diphosphatase (R05627), EC 3.6.1.27
   H2O;Water + di-trans,poly-cis-Undecaprenyl diphosphate; Undecaprenyl diphosphate; Bactoprenyl diphosphate; ditrans,octacis-Undecaprenyl diphosphate → Orthophosphate; Phosphate; Phosphoric acid; Orthophosphoric acid + H+;Hydron + di-trans,poly-cis-Undecaprenyl phosphate; Undecaprenyl phosphate; ditrans,octacis-Undecaprenyl phosphate  (cytoplasm)
   Genes: Q9RNL1